# ykkC-yxkD regulon

Organism: Rhodopseudomonas palustris CGA009
Source: RegPrecise 3
Regulator type: RNA regulatory element
Size: 7 genes in 1 operons
Method: comparative genomics reconstruction; positions are relative to the first gene's start codon

Regulated operons:
- uctB-uctP-uctA-amt3-amt4-ucaA-ucaB. Element: CAGAGTTGGTGGCTA... at -181 (score 80.1). Genes: uctB (RPA1410): Urea carboxylase-related ABC transporter, periplasmic substrate-binding protein; uctP (RPA1409): Urea carboxylase-related ABC transporter, permease protein; uctA (RPA1408): Urea carboxylase-related ABC transporter, ATPase protein; amt3 (RPA1407): Urea carboxylase-related aminomethyltransferase (EC 2.1.2.10); amt4 (RPA1406): Urea carboxylase-related aminomethyltransferase (EC 2.1.2.10); ucaA (RPA1405): Urea carboxylase (EC 6.3.4.6) # [Carbamoyl-phosphate synthase large chain (EC 6.3.5.5), ATP binding domain/Biotin carboxylase (EC 6.3.4.14)/Allophanate hydrolase 2 subunit 2 (EC 3.5.1.54)/Allophanate hydrolase 2 subunit 1 (EC 3.5.1.54)/Biotin carboxyl ...; ucaB (RPA1404): Allophanate hydrolase (EC 3.5.1.54).

Biological process: Multidrug resistance
Regulator family: RF00442
Regulog: ykkC-yxkD - Rhizobiales
